EC 4.1.99.14: spore photoproduct lyase (BRENDA) (part 1 of 2)

Protein in Bacillus subtilis: studied in [Sun 1994, Lin 2011, Yang 2011]; gene splB [Chandor 2006, Yang 2012, Yang 2013, Li 2012]; splB (P37956) [Yang 2017a, Yang 2017b, BRENDA reference 748201, Berteau 2017]
Reaction and mechanism in Bacillus subtilis: (5R)-5,6-dihydro-5-(thymidin-7-yl)thymidine (in double-helical DNA) = thymidylyl-(3'->5')-thymidylate (in double-helical DNA) (reaction mechanism, overview) [Yang 2012]; (5R)-5,6-dihydro-5-(thymidin-7-yl)thymidine (in double-helical DNA) = thymidylyl-(3'->5')-thymidylate (in double-helical DNA) (the enzyme is a radical S-adenosyl-L-methionine enzyme, which uses a [4Fe-4S]1+ cluster to reduce the S-adenosyl-L-methionine, generating a catalytic 5'-deoxyadenosyl radical. This in turn abstracts an H atom from spore product, generating an spore product radical that undergoes beta scission to form a repaired 5'-thymine and a 3'-thymine allylic radical. A conserved cysteine donates an H atom to the thymine radical, resulting in a putative thiyl radical. Two conserved tyrosines are also critical in enzyme catalysis. One, Y99, is downstream of the cysteine, suggesting that the enzyme uses a hydrogen atom transfer pathway with a pair of cysteine-tyrosine residues to regenerate S-adenosyl-L-methionine. The other tyrosine, Y97, has a structural role to facilitate S-adenosyl-L-methionine binding. It may also contribute to the S-adenosyl-L-methionine regeneration process by interacting with the putative Y99 radical and/or 5-dA radical intermediates to lower the energy barrier for the second H-abstraction step. Irreversible first step and tightly coupled radical relay mechanism) [Yang 2013]; (5R)-5,6-dihydro-5-(thymidin-7-yl)thymidine (in double-helical DNA) = thymidylyl-(3'->5')-thymidylate (in double-helical DNA) (the enzyme catalyzes the spore photoproduct repair reaction via a radical mediated direct reverse mechanism. At the 1+ oxidation state, the [4Fe-4S] cluster provides an electron to the S-adenosyl-L-methionine, which binds to the cluster in a bidentate manner as the fourth and fifth ligands, to reductively cleave the C-S bond associated with the sulfonium ion in S-adenosyl-L-methionine, generating a reactive 5'-deoxyadenosyl radical. This 5'-dA radical abstracts the proR hydrogen atom from the C6 carbon of spore photoproduct to initiate the repair process. The resulting spore photoproduct radical subsequently fragments to generate a putative thymine methyl radical, which accepts a back-donated H atom to yield the repaired thymidylyl-(3'->5')-thymidylate. Cys141 is involved in the catalytic mechanism as the potential H atom donor to the thymine methyl radical, reaction mechanism, detailed overview. A a thiyl radical is subsequently generated on Cys141) [Li 2012]
Reaction and mechanism in Bacillus subtilis: (5R)-5,6-dihydro-5-(thymidin-7-yl)thymidine (in double-helical DNA) = thymidylyl-(3'->5')-thymidylate (in double-helical DNA) (thymine dimers can be repaired via direct reversal mechanism) [Yang 2017b]; (5R)-5,6-dihydro-5-(thymidin-7-yl)thymidine (in double-helical DNA) = thymidylyl-(3'->5')-thymidylate (in double-helical DNA) (SPL is a radical S-adenosylmethionine (SAM) enzyme, reaction mechanism, detailed overview. Radicals are quenched to close the catalytic cycle. The characteristic CXXXCXXC motif is involved in catalysis, although other tri-cysteine motifs may also facilitate this radical chemistry. Enzyme SPL directly reverts SP thymine photodimer. The conserved solvent-accessible cysteine 141 is the intrinsic hydrogen atom donor to the thymine radical) [BRENDA reference 748201]; (5R)-5,6-dihydro-5-(thymidin-7-yl)thymidine (in double-helical DNA) = thymidylyl-(3'->5')-thymidylate (in double-helical DNA) (SPL is a radical S-adenosylmethionine (SAM) enzyme, via a 3'-thymine allylic radical intermediate, reaction mechanism, detailed overview) [Berteau 2017]
Natural substrates and products in Bacillus subtilis: (5R)-5,6-dihydro-5-(thymidin-7-yl)thymidine (in double helical DNA) + S-adenosyl-L-methionine + 2 H+ -> thymidylyl-(3'-5')-thymidylate (in DNA) + 5'-deoxyadenosine + L-methionine [Chandor 2006]; the (5R)-5,6-dihydro-5-(thymidin-7-yl)thymidine lesion does not absolutely need to be contained within a single or double-stranded DNA for recognition and repaired by the enzyme [Chandor 2006]; (5R)-5,6-dihydro-5-(thymidin-7-yl)thymidine -> thymidylyl-(3'->5')-thymidylate [Yang 2012, Yang 2013, Li 2012]; (5R)-5,6-dihydro-5-(thymidin-7-yl)thymidine -> thymidylyl-(3'->5')-thymidylate (in double-helical DNA) [Yang 2017a, Yang 2017b, BRENDA reference 748201, Berteau 2017]; DNA conformation during in vivo repair and dinucleotide SP TpT flipping process, overview [BRENDA reference 748201]
Substrates and products in Bacillus subtilis: 5-thyminyl-5,6 dihydrothymine + S-adenosyl-L-methionine -> thymidylyl-(3'-5')-thymidylate + 5'-deoxyadenosine + L-methionine [Sun 1994]; (5R)-CH2-spore photoproduct + S-adenosyl-L-methionine -> ? (a dinucleotide spore photodroduct isostere (5R)-CH2SP is prepared, which contains a neutral CH2 moiety between the two thymine residues instead of a phosphate. ROESY spectroscopic, DFT computational, and enzymatic studies of this (5R)-CH2SP compound prove that it possesses similar properties with the (5R) spore photoproduct species) [Lin 2011]; 5-thyminyl-5,6 dihydrothymine + S-adenosyl-L-methionine -> thymidylyl-(3'-5')-thymidylate + 5'-deoxyadenosine + L-methionine (via organic synthesis and DNA photochemistry, the two H-atoms at the C6 carbon (6-HproS or 6-HproR position) are selectively labeled with a deuterium in a dinucleotide spore photoproduct TpT substrate. Monitoring the deuterium migration in enzyme catalysis reveals that it is the 6-HproR atom of spore photoproduct that is abstracted by the 5'-dA radical. The abstracted deuterium is not returned to the resulting TpT after enzymatic catalysis, an H-atom from the aqueous buffer is incorporated into TpT instead) [Yang 2011]; (5R)-5,6-dihydro-5-(thymidin-7-yl)thymidine -> thymidylyl-(3'->5')-thymidylate (the reaction is highly stereo-selective) [Yang 2012]; (5R)-5,6-dihydro-5-(thymidin-7-yl)thymidine -> thymidylyl-(3'->5')-thymidylate (i.e. spore photoproduct, an in situ monomerization) [Li 2012]; the enzyme recognizes and repairs a range of spore photoproduct containing DNA substrates, ranging from dinucleotide and dinucleoside spore photoproduct to spore photoproduct containing single- and double-stranded DNA. The fastest reaction rate employs a single-stranded spore photoproduct containing GGSPGG 6-mer as the substrate, while the double-stranded spore photoproduct-containing plasmid DNA also supports a fast repair reaction [Li 2012]; SP-containing (prepared via UV irradiation) pUC 18 plasmid or Escherichia coli genomic DNA is used as the substrate, or synthesized SP TpT or SP TT-containing 10-mer, 13-mer and 20-mer ss/ds oligonucleotides are used. Stable isotope dilution mass spectrometry (SID-MRM-MS) substrate and product analysis, enzyme substrate specificity and activity analysis, overview. Spore photoproduct within DNA is a surprisingly poor substrate for its designated repair enzyme, the spore photoproduct lyase. Minor DNA conformational changes induced by SP TpT may explain low SPL activity in vitro. Slow SP TT repair may also be due to small conformational changes [Yang 2017a]
Cofactors in Bacillus subtilis: S-adenosyl-L-methionine [Sun 1994, Lin 2011]; S-adenosyl-L-methionine (the enzyme is an S-adenosylmethionine-dependent iron-sulfur protein that belongs to the radical S-adenosylmethionine superfamily) [Chandor 2006]; S-adenosyl-L-methionine (a radical S-adenosyl-L-methionine enzyme that uses a [4Fe-4S]1+ cluster to reduce the S-adenosyl-L-methionine generating a catalytic 5'-deoxyadenosyl radical) [Yang 2012, Yang 2013]; S-adenosyl-L-methionine (a radical S-adenosyl-L-methionine enzyme, S-adenosyl-L-methionine is suggested to be regenerated at the end of each catalytic cycle, and only a catalytic amount of S-adenosyl-L-methionine is needed in the enzyme reaction. The H atom source for the back donation step is suggested to be a cysteine residue 141, and the H-atom transfer reaction leaves a thiyl radical behind on the protein. This thiyl radical thus must participate in the S-adenosyl-L-methionine regeneration process, the thiyl radical abstracts an H atom from the 5'-deoxyadenosyl radical to regenerate S-adenosyl-L-methionine) [Li 2012]; S-adenosyl-L-methionine (SPL is a radical SAM enzyme) [Yang 2017a, Yang 2017b, BRENDA reference 748201, Berteau 2017]; [4Fe-4S] cluster (SPL is an iron-sulfur enzyme) [BRENDA reference 748201, Berteau 2017]
Metals and ions in Bacillus subtilis: Fe2+ (the enzyme is an S-adenosylmethionine-dependent [4Fe-4S]2+ protein, spectral analysis, overview) [Chandor 2006]; 4Fe-4S [Yang 2011]; Fe2+ (metalloenzyme, the enzyme uses a [4Fe-4S]1+ cluster to reduce the S-adenosyl-L-methionine generating a catalytic 5'-deoxyadenosyl radical) [Yang 2012]; Fe2+ (the enzyme uses a [4Fe-4S]1+ cluster to reduce the S-adenosyl-L-methionine generating a catalytic 5'-deoxyadenosyl radical) [Yang 2013]; Fe2+ (utilizes a tricysteine CXXXCXXC motif to harbor a [4Fe-4S] cluster) [Li 2012]; Fe2+ ([4Fe-4S] cluster, SPL is an iron-sulfur enzyme) [BRENDA reference 748201]
Activators (+) in Bacillus subtilis: DTT [Chandor 2006]
Inhibitors (-) in Bacillus subtilis: Dithionite [Yang 2012]; DTT [Yang 2012]
KM in Bacillus subtilis: kinetics [Chandor 2006]; steady-state kinetics and competitive kinetic isotope effects of recombinant wild-type and mutant enzymes, overview [Yang 2012, Yang 2013]; deuterium kinetic isotope effects (KIEs) of recombinant wild-type and mutant enzymes, competitive measurement, overview [Yang 2017b]
Specific activity in Bacillus subtilis: SP TpT DNA is repaired to TpT DNA with 0.006/s by the wild-type and with 0.0015/s by mutant G168A or 0.00007/s by mutant G168R [Yang 2017b]
Function in Bacillus subtilis: physiological function (the overwhelming majority of DNA photoproducts in UV-irradiated spores is a unique thymine dimer called spore photoproduct, SP, or 5-thymine-5,6-dihydrothymine. This lesion is repaired by the spore photoproduct lyase enzyme that directly reverts 5-thymine-5,6-dihydrothymine to two unmodified thymines. The SP lyase enzyme demonstrates an aspect of the diversity of DNA repair mechanisms in living organisms) [Chandor 2006]; evolution (the enzyme is a member of the radical SAM superfamily) [Yang 2012]; malfunction (the enzyme C141A mutant produces thymidylyl-(3'->5')-thymidylate likely via an unprecedented thymine radical cation reduction (proton coupled electron transfer) mechanism) [Yang 2012]; residue C141 is solvent exposable and no other protein residue locates between the thymidylyl-(3'->5')-thymidylate radical and the C141 in the wild--type enzyme reaction pathway [Yang 2012]; physiological function (spore photoproduct lyase repairs a covalent UV-induced thymine dimer, spore photoproduct, in germinating endospores and is responsible for endospores' strong UV resistance. The spore photoproduct is rapidly repaired by the metalloenzyme spore photoproduct lyase when spores start germinating) [Yang 2012]; evolution (the enzyme is the first member of the radical SAM superfamily (comprising more than 44000 members) to bear a catalytically operating hydrogen atom transfer chain that is essential for S-adenosyl-L-methionine regeneration after the catalytic cycle) [Yang 2013]; physiological function (spore photoproduct lyase repairs a covalent UV-induced thymine dimer, spore photoproduct, in germinating endospores and is responsible for strong UV resistance of endospores) [Yang 2013]; evolution (the enzyme is a member of the so-called radical SAM superfamily, which is defined by the characteristic CXXXCXXC motif. The three cysteine residues serve as ligands respectively for three irons in the [4Fe-4S] cluster, with the fourth iron being coordinated by the S-adenosylmethionine in a bi-dentate manner, with its amino and carboxylate moieties serving as the fourth and fifth ligands to the cluster. SPL and the DNA photolyase, EC 4.1.99.3, show amino acid sequence homolgy and might have descended from a common ancestral protein) [Li 2012]; the enzyme protects at least 9 nucleotides in the spore photoproduct containing DNA strand with 5 nucleotides 3' to and 2 nucleotides 5' to the spore photoproduct damage, suggesting that the phosphates included in this region may be involved in the binding interaction with the enzyme [Li 2012]
Function in Bacillus subtilis: physiological function (spore photoproduct lyase repairs a special thymine dimer 5-thyminyl-5,6-dihydrothymine, which is commonly called spore photoproduct at the bacterial early germination phase. Spore photoproduct is the exclusive DNA photo-damage product in bacterial endospores. Its generation and swift repair by the enzyme are responsible for the spores' extremely high UV resistance) [Li 2012]; malfunction (mutation at the remote glycine 168 residue alters the enzyme 3D structure, subsequently reducing the SPL activity by changing the positions of the essential amino acids involved in the radical transfer process) [Yang 2017b]; a cysteine and two tyrosine residues are located in proximity and able to participate in the radical transfer process during the enzyme catalysis [Yang 2017b]; physiological function (UV radiation triggers the formation of 5-thyminyl-5,6-dihydrothymine, i.e., the spore photoproduct (SP), in the genomic DNA of bacterial endospores. These SPs, if not repaired in time, may lead to genome instability and cell death. SP is mainly repaired by spore photoproduct lyase (SPL) during spore outgrowth via an unprecedented protein-harbored radical transfer pathway that is composed of at least a cysteine and two tyrosine residues. 5-thyminyl-5,6-dihydrothymine, i.e. the spore photoproduct (SP), is the dominant DNA photolesion found in bacterial endospores) [Yang 2017b]; evolution (the enzyme is a member of the radical SAM superfamily, which is defined by the characteristic CXXXCXXC motif) [BRENDA reference 748201]; Cys141, Tyr97, and Tyr99 are active site residues [BRENDA reference 748201]; physiological function (spore photoproduct lyase (SPL) repairs 5-thyminyl-5,6-dihydrothymine, a thymine dimer that is also called the spore photoproduct (SP), in germinating endospores. SPL is a radical S-adenosylmethionine (SAM) enzyme, utilizing the 5'-deoxyadenosyl radical generated by SAM reductive cleavage reaction to revert SP to two thymine residues) [BRENDA reference 748201]; evolution (the enzyme is a member of the radical SAM superfamily, but SP lyase is the only known radical SAM enzyme to date catalyzing DNA repair. Clostridia SP lyases possess a conserved cysteine residue upstream the radical SAM motif (Cys74), which is substituted by a serine residue in Bacilli SP lyases) [Berteau 2017]; the catalytic the cysteine residue is localized in a loop within the active site and in a very close proximity to the substrate at a distance of 4.5 A from the methylene bridge of the SP dimer [Berteau 2017]
Source tissue in Bacillus subtilis: endospore [Yang 2017a, Yang 2017b]
Variants in Bacillus subtilis: C141A (site-directed mutagenesis, the mutant repairs spore photoproduct at a rate which is about 3fold slower than the wild-type enzyme, the mutant shows altered competitive kinetic isotope effects compared to the wild-type enzyme. S-adenosyl-L-methionine plays a non-catalytical role in the mutant in contrast to the wild-type enzyme) [Yang 2012]; C141A (site-directed mutagenesis, the mutant shows altered competitive kinetic isotope effects compared to the wild-type enzyme) [Yang 2013]; compared to tyrosine, phenylalanine retains the aromatic ring, but does not support the radical propagation reaction due to the loss of the OH moiety. [4Fe-4S] clusters remains intact in the Y->F mutants [Yang 2013]; Y97A (site-directed mutagenesis, the mutation disrupts the interaction between the phenol ring of the Y97 and the adenine ring of S-adenosyl-L-methionine, subsequently affecting S-adenosyl-L-methionine binding and/or reductive cleavage, the mutant shows altered competitive kinetic isotope effects compared to the wild-type enzyme) [Yang 2013]; Y97A/Y99A (site-directed mutagenesis, inactive mutant, the Y97 mutation disrupts the interaction between the phenol ring of the Y97 and the adenine ring of S-adenosyl-L-methionine, subsequently affecting S-adenosyl-L-methionine binding and/or reductive cleavage) [Yang 2013]; Y97F (site-directed mutagenesis, the mutation disrupts the interaction between the phenol ring of the Y97 and the adenine ring of S-adenosyl-L-methionine, subsequently affecting S-adenosyl-L-methionine binding and/or reductive cleavage, the mutant shows altered competitive kinetic isotope effects compared to the wild-type enzyme) [Yang 2013]; Y98A (site-directed mutagenesis, the mutant's active site architecture, activity, and kinetics are similar to the wild-type enzyme) [Yang 2013]; Y98F (site-directed mutagenesis, the mutant's active site architecture, activity, and kinetics are similar to the wild-type enzyme) [Yang 2013]; Y99A (site-directed mutagenesis, the mutant shows altered competitive kinetic isotope effects compared to the wild-type enzyme) [Yang 2013]; Y99F (site-directed mutagenesis, the mutant shows altered competitive kinetic isotope effects compared to the wild-type enzyme) [Yang 2013]; G168A (site-directed mutagenesis, the mutant exhibits 3-4fold reduced enzyme activity compared to the wild-type enzyme, the mutant exhibits a smaller apparent kinetic isotope effect (KIE) but a bigger competitive KIE than the wild-type SPL) [Yang 2017b]
Variants in Bacillus subtilis: G168R (site-directed mutagenesis, the mutant exhibits 80fold reduced enzyme activity compared to the wild-type enzyme, the mutant exhibits a smaller apparent kinetic isotope effect (KIE) but a bigger competitive KIE than the wild-type SPL. G168R mutant also produces a large portion of the abortive repair product TpT-SO2-, the formation of which indicates that cysteine 141 is no longer well positioned as the H-donor to the thymine allylic radical intermediate) [Yang 2017b]; wild-type SPL, and mutant SPLs G168A and G168R exhibit indistinguishable circular dichroism spectra indicating that the mutation of glycine to alanine and arginine at the position 168 does not markedly alter the protein secondary structures [Yang 2017b]; C141A (site-directed mutagenesis, spores carrying the C141A mutation are sensitive to UV irradiation) [BRENDA reference 748201]; C141A (site-directed mutagenesis, mutant enzyme activity analysis using an SP dinucleoside and an SP-containing oligonucleotide) [Berteau 2017]
Subunits in Bacillus subtilis: x * 40000, recombinant His-tagged enzyme, SDS-PAGE [Yang 2017b]
Molecular weight in Bacillus subtilis: 40000 Da (SDS-PAGE) [Yang 2011]
pH optimum in Bacillus subtilis: 8 (assay at) [Chandor 2006]; 7 (assay at) [Yang 2011, Yang 2012, Yang 2013, Yang 2017a, Yang 2017b]
Temperature optimum in Bacillus subtilis: 37 °C (assay at) [Chandor 2006]; 22 °C (assay at room temperature) [Yang 2012, Yang 2013, Yang 2017a, Yang 2017b]
pI in Bacillus subtilis: 8.5 (recombinant His6-tagged mutant C141A, isoelectric focussing) [Yang 2012]
Crystal structure in Bacillus subtilis: purified recombinant His6-tagged mutant enzyme Y98F, with reconstituted iron-sulfur cluster, hanging drop vapor diffusion method, using 70 mM octanoyl-N-hydroxyethylglucamide, 200 mM lithium sulfate, 100 mM Tris-HCl, pH 9.0 and 19-27% w/v PEG 8000, X-ray diffraction structure determination and analysis [Yang 2013]
Cloning in Bacillus subtilis: gene splB, overexpression of N-terminally His-tagged enzyme in Escherichia coli strain Tuner (DE3) [Chandor 2006]; gene splB, overexpression of His6-tagged wild-type and mutant enzymes and co-expression with plasmid pDB1282, in Escherichia coli strain BL21(DE3) [Yang 2012, Yang 2013]; gene splB, overexpression of N- or C-terminally His6-tagged enzyme in Escherichia coli strain BL21(DE3) [Li 2012]; gene spl-1 or splB, recombinant expression of His-tagged wild-type and mutant enzymes in Escherichia coli strain BL21(DE3) [Yang 2017a, Yang 2017b]
Purification in Bacillus subtilis: recombinant His-tagged enzyme from Escherichia coli strain Tuner (DE3) by nickel affinity chromatography [Chandor 2006]; recombinant His6-tagged wild-type and mutant enzymes from Escherichia coli strain BL21(DE3) by nickel affinity and cation exchange chromatography [Yang 2012, Yang 2013]; recombinant N- or C-terminally His6-tagged enzyme from Escherichia coli strain BL21(DE3) by nickel affinity chromatography [Li 2012]; recombinant His-tagged wild-type and mutant enzymes from Escherichia coli strain BL21(DE3) by nickel affinity chromatography and dialysis [Yang 2017a]; recombinant His-tagged wild-type and mutant enzymes from Escherichia coli strain BL21(DE3) by nickel affinity chromatography and dialysis to over 95% purity [Yang 2017b]
Application in Bacillus subtilis: analysis (a rapid separation technique for detecting and quantitating SP by chromatography : tritiated thymine-containing photoproducts from trifluoroacetic acid-hydrolyzed DNA purified from UV-irradiated cells or spores of Bacillus subtilis are identified and isolated from paper chromatograms, subjected to HPLC on a Microsorb phenyl 5-micrometer column using 100% water as the mobile phase, and detected by scintillation counting of collected fractions) [Sun 1994]
Names used in Bacillus subtilis: SP lyase [Sun 1994, Chandor 2006, Berteau 2017]; spore photoproduct lyase [Sun 1994, Yang 2011]; the SP lyase is an S-adenosyl-L-methionine-dependent iron-sulfur protein that belongs to the radical S-adenosylmethionine superfamily [Chandor 2006]; SPL [Lin 2011, Yang 2011, Yang 2012, Yang 2013, Li 2012, Yang 2017a, Yang 2017b, BRENDA reference 748201, Berteau 2017]; SplB [Yang 2017a, Yang 2017b]; spl-1 [Yang 2017b]; Bs SPL [BRENDA reference 748201]; Bs SP lyase [Berteau 2017]

Protein in Clostridium acetobutylicum: studied in [Chandra 2009]; gene splB [Silver 2010]; splB (Q97L63) [Ghose 2014, Silver 2014, Yang 2017c, Berteau 2017]
Reaction and mechanism in Clostridium acetobutylicum: (5R)-5,6-dihydro-5-(thymidin-7-yl)thymidine (in double-helical DNA) = thymidylyl-(3'->5')-thymidylate (in double-helical DNA) (SP repair is initiated by abstraction of a H atom from C6 of SP. The SP(C6) substrate radical is thought to promote a radical-mediated beta-scission of the C-C bond linking the two thymines; the resulting product radical then abstracts an H atom to generate repaired thymine. S-adenosyl-L-methionine as a substrate utilize a defined dinucleotide or dinucleoside SP, rather than SP in intact DNA, suggesting the possibility that stoichiometric SAM cleavage is favored with non-optimal substrates) [Silver 2014]; (5R)-5,6-dihydro-5-(thymidin-7-yl)thymidine (in double-helical DNA) = thymidylyl-(3'->5')-thymidylate (in double-helical DNA) (spore photoproduct lyase (SPL) repairs 5-thyminyl-5,6-dihydrothymine (i.e., the spore photoproduct (SP)) using a radical transfer pathway that includes at least a cysteine and a tyrosine in germinating endospores. The cysteine (at position 74) and tyrosine are located on the opposite sides of a substrate binding pocket that has to collapse to bring the two residues into proximity, enabling the C->Y radical passage) [Yang 2017c]; (5R)-5,6-dihydro-5-(thymidin-7-yl)thymidine (in double-helical DNA) = thymidylyl-(3'->5')-thymidylate (in double-helical DNA) (SPL is a radical S-adenosylmethionine (SAM) enzyme, via a 3'-thymine allylic radical intermediate, reaction mechanism, detailed overview) [Berteau 2017]
Natural substrates and products in Clostridium acetobutylicum: (5''R)-alpha-5''(6''H)-bithymine + S-adenosyl-L-methionine -> thymidylyl-(3'-5')-thymidylate + 5'-deoxyadenosine + L-methionine (SPL repairs specifically the 5R isomer. (5''R)-alpha-5''(6''H)-bithymine is the diastereomer produced upon UV irradiation of a TpT dinucleotide) [Chandra 2009]; (5R)-5,6-dihydro-5-(thymidin-7-yl)thymidine (in double helical DNA) + S-adenosyl-L-methionine + 2 H+ -> thymidylyl-(3'-5')-thymidylate (in DNA) + 5'-deoxyadenosine + L-methionine [Silver 2010]; (5R)-5,6-dihydro-5-(thymidin-7-yl)thymidine -> thymidylyl-(3'->5')-thymidylate (in double-helical DNA) [Ghose 2014, Silver 2014, Yang 2017c, Berteau 2017]
Substrates and products in Clostridium acetobutylicum: (5''R)-alpha-5''(6''H)-bithymine + S-adenosyl-L-methionine -> thymidylyl-(3'-5')-thymidylate + 5'-deoxyadenosine + L-methionine (SPL repairs specifically the 5R isomer) [Chandra 2009]; (5R)-5,6-dihydro-5-(thymidin-7-yl)thymidine (in double helical DNA) + S-adenosyl-L-methionine + 2 H+ -> thymidylyl-(3'-5')-thymidylate (in DNA) + 5'-deoxyadenosine + L-methionine (the reduced enzyme rapidly and completely repairs the 5R-diastereomer of a synthetic dinucleotide SP, whereas no repair occurs with the 5S-diastereomer) [Silver 2010]; (5R)-5,6-dihydro-5-(thymidin-7-yl)thymidine + S-adenosyl-L-methionine -> thymidylyl-(3'->5')-thymidylate + 5'-deoxyadenosine + L-methionine (no repair is observed for the (5S) diasteroisomer) [Silver 2010]; solution phase dynamics of the DNA repair enzyme spore photoproduct lyase as probed by H/D exchange with HDX as a probe to explore the solution phase conformational dynamics in SPL upon binding to undamaged DNA and dinucleotide 5R-SPTpT and dinucleoside 5R-SP substrates. A 6-mer oligonucleotide, 5'-GCAAGT-3', is used as substrate, which is cleaved to and complement 5'-ACT and TGC-3', overview. Mass spectrometric substrate and product analyses. Enzyme SPL has low affinity for substrate or DNA in the absence of S-adenosyl-L-methionine [Ghose 2014]; substrate and product analysis by mass spectrometry [Yang 2017c]
Cofactors in Clostridium acetobutylicum: S-adenosyl-L-methionine [Silver 2010]; S-adenosyl-L-methionine (SAM, SPL is a radical SAM enzyme, enzyme SPL has low affinity for substrate or DNA in the absence of SAM. SAM causes significant structural perturbations regardless of the integrity of the iron-sulfur cluster, consistent with the observation that SAM binds SPL not only via coordination of the iron-sulfur cluster, but also by interactions such as hydrogen bonding, hydrophobic interactions and salt bridges. The amino group of the methionyl moiety of SAM interacts with Ser142 and Asp143 and the carboxylate moiety interacts with Lys174 and Ser195, while the adenine and ribose groups are held in place via hydrogen bonding interactions with Tyr96, Tyr98, Ala234 and Ala273) [Ghose 2014]; [4Fe-4S] cluster [Ghose 2014]; S-adenosyl-L-methionine (SAM, SPL is a radical SAM enzyme and requires S-adenosyl-L-methionine (SAM) for catalysis. Density functional theory calculations provide insights into structural and electronic perturbations that can be correlated by considering the role of SAM as a catalyst or substrate. Mapping of the [4Fe-4S]/SAM interaction, and speciation dependent SAM/cluster interactions) [Silver 2014]; [4Fe-4S] cluster (enzyme SPL requires a redox active [4Fe-4S] cluster for catalysis. Mossbauer analysis of anaerobically purified SPL indicates the presence of a mixture of cluster states with the majority (40%) as [2Fe-2S]2+ and a smaller amount (15%) as [4Fe-4S]2+ clusters. Upon reduction, the cluster content changes to primarily (60%) [4Fe-4S]+. Mapping of the [4Fe-4S]/SAM interaction, and speciation dependent SAM/cluster interactions) [Silver 2014]; S-adenosyl-L-methionine (SPL is a radical SAM enzyme) [Yang 2017c, Berteau 2017]; [4Fe-4S] cluster (SPL is an iron-sulfur enzyme. Once reduced to the 1+ oxidation state, the cluster can then donate an electron to the sulfonium ion of SAM to cleave it reductively to produce a 5'-deoxyadenosyl radical and a methionine. The 5'-deoxyadenosyl radical abstracts the H6proR atom to initiate the SP repair process, and the resulting thymine allylic radical receives an H-atom from a conserved cysteine) [Yang 2017c]; [4Fe-4S] cluster (SPL is an iron-sulfur enzyme) [Berteau 2017]
Metals and ions in Clostridium acetobutylicum: Fe (iron-sulfur enzyme, 2.9 Fe per enzyme) [Chandra 2009]; Fe2+ (the purified enzyme contains between 2.3 and 3.1 iron atoms per protein molecule. A [3Fe-4S]+ cluster accounts for 3-4% of the iron, and a [4Fe-4S]+ cluster accounts for 34-45% of total iron. The SP lyase can be photoreduced under anaerobic conditions in the presence of DTT, tris(hydroxymethyl)aminomethane, and 5-deazariboflavin) [Silver 2010]; iron-sulfur centre (the UV-vis spectrum of the purified enzyme is characteristic of the presence of an iron-sulfur cluster. Purified enzyme contains between 2.3 and 3.1 iron atoms per protein. Electron paramagnetic resonance (EPR) spectroscopy reveals a [3Fe-4S]+ cluster accounting for 3-4% of the iron in the sample. Upon reduction, a signal characteristic of a [4Fe-4S]+ cluster is observed that accounts for 34-45% of total iron in the sample) [Silver 2010]; Fe2+ ([4Fe-4S] cluster) [Ghose 2014]
Activators (+) in Clostridium acetobutylicum: DTT [Silver 2010]
Specific activity in Clostridium acetobutylicum: 0.0071 µmol/min/mg (pH 7.5, 30°C) [Silver 2010]; 0.0071 µmol/min/mg (reduced purified recombinant enzyme, pH 7.5, temperature not specified in the publication) [Silver 2010]
Function in Clostridium acetobutylicum: spectral analysis of the purified recombinant enzyme, overview [Silver 2010]; conformational changes associated with cofactor and substrate binding may serve to provide a solvent inaccessible and protected active site to safely catalyze radical reactions [Ghose 2014]; physiological function (on exposure of spores to UV radiation, an unique methylene bridged thymine dimer, 5-thyminyl-5,6-dihydrothymine (spore photoproduct or SP) accumulates as the main photoproduct. This accumulated photo-damage is rapidly repaired upon spore germination. Spore photoproduct lyase (SPL) catalyzes the repair of the UV lesion spore photoproduct (SP) in a reaction dependent on S-adenosyl-L-methionine (SAM)) [Ghose 2014]; evolution (spore photoproduct lyase (SPL) is a member of the radical S-adenosyl-L-methionine (SAM) superfamily, the family members utilize S-adenosyl-Lmethionine (SAM) and a redox active [4Fe-4S] cluster to carry out diverse radical reactions including rearrangements, sulfur insertions and oxidations. Electron-nuclear double resonance and X-ray crystallography of several members of the superfamily have shown that the unique iron is coordinated by the amino and carboxylate moieties of S-adenosyl-L-methionine. An innersphere electron transfer from a reduced [4Fe-4S]+ cluster to the sulfonium of SAM leads to homolytic S-C(5') bond cleavage to generate a 5'-deoxyadenosyl radical (dAdo) intermediate, which abstracts a hydrogen atom from substrate to initiate a radical transformation) [Silver 2014]; combined Mössbauer, multi-edge X-ray absorption spectroscopic, and density functional theoretical study of theradical SAM enzyme spore photoproduct lyase, detailed overview. SPL requires S-adenosyl-L-methionine (SAM) and a redox active [4Fe-4S] cluster for catalysis [Silver 2014]; physiological function (spore photoproduct lyase (SPL) catalyzes the direct reversal of a specific DNA photoproduct, 5-thyminyl-5,6-dihydrothymine (spore photoproduct or SP), back to two thymines. The methylene-bridged thymine dimer SP is the primary photoproduct when bacterial spores are subjected to UV radiation, and is rapidly repaired upon spore germination) [Silver 2014]; evolution (enzyme SPL belongs to the radical SAM (S-adenosylmethionine) enzyme superfamily. The superfamily is defined by the characteristic tri-cysteinyl motif: CX3CX2C that binds to a [4Fe-4S] cluster) [Yang 2017c]; the repair of dinucleotide SP TpT by SPL(Ca) is 8-10-fold slower than that by SPL from Bacillus subtilis. The process also generates a large portion of the aborted product TpTSO2-. SPL(Ca) exhibits apparent (DV) kinetic isotope effects (KIEs) of about 6 and abnormally large competitive (DV/K) KIEs (about 20), both of which are much larger than the KIEs observed in from Bacillus subtilis. Clostridium acetobutilicum SPL(Ca) possesses a flexible active site and readily undergoes conformational changes during catalysis. Apparent (DV) kinetics isotope effect (KIE) determination, competitive (DV/K) KIE determination, and HDX-MS analysis of enzyme reaction and structure, overview [Yang 2017c]
Function in Clostridium acetobutylicum: physiological function (spore photoproduct lyase (SPL) catalyzes the direct reversal of a thymine dimer 5-thyminyl-5,6 dihydrothymine, i.e., the spore photoproduct (SP) to two thymine residues in germinating endospores) [Yang 2017c]; evolution (the enzyme is a member of the radical SAM superfamily, but SP lyase is the only known radical SAM enzyme to date catalyzing DNA repair. Clostridia SP lyases possess a conserved cysteine residue upstream the radical SAM motif (Cys74), which is substituted by a serine residue in Bacilli SP lyases. Cys74 in Ca SP lyase occupies a critical location similar to Cys140 in Gt SP lyase) [Berteau 2017]
Subunits in Clostridium acetobutylicum: x * 41000, recombinant His-tagged enzyme, SDS-PAGE [Silver 2010]
Molecular weight in Clostridium acetobutylicum: 41000 Da (SDS-PAGE) [Silver 2010]

References:
[Sun 1994] Sun, Y.; Palasingam, K.; Nicholson, W.L. High-pressure liquid chromatography assay for quantitatively monitoring spore photoproduct repair mediated by spore photoproduct lyase during germination of uv-irradiated Bacillus subtilis spores (1994), Anal. Biochem., 221, 61-65.
[Chandor 2006] Chandor, A.; Berteau, O.; Douki, T.; Gasparutto, D.; Sanakis, Y.; Ollagnier-de-Choudens, S.; Atta, M.; Fontecave, M. Dinucleotide spore photoproduct, a minimal substrate of the DNA repair spore photoproduct lyase enzyme from Bacillus subtilis (2006), J. Biol. Chem., 281, 26922-26931.
[Chandra 2009] Chandra, T.; Silver, S.C.; Zilinskas, E.; Shepard, E.M.; Broderick, W.E.; Broderick, J.B. Spore photoproduct lyase catalyzes specific repair of the 5R but not the 5S spore photoproduct (2009), J. Am. Chem. Soc., 131, 2420-2421.
[Lin 2011] Lin, G.; Chen, C.H.; Pink, M.; Pu, J.; Li, L. Chemical synthesis, crystal structure and enzymatic evaluation of a dinucleotide spore photoproduct analogue containing a formacetal linker (2011), Chemistry, 17, 9658-9668.
[Yang 2011] Yang, L.; Lin, G.; Liu, D.; Dria, K.J.; Telser, J.; Li, L. Probing the reaction mechanism of spore photoproduct lyase (SPL) via diastereoselectively labeled dinucleotide SP TpT substrates (2011), J. Am. Chem. Soc., 133, 10434-10447.
[Silver 2010] Silver, S.C.; Chandra, T.; Zilinskas, E.; Ghose, S.; Broderick, W.E.; Broderick, J.B. Complete stereospecific repair of a synthetic dinucleotide spore photoproduct by spore photoproduct lyase (2010), J. Biol. Inorg. Chem., 15, 943-955.
[Yang 2012] Yang, L.; Lin, G.; Nelson, R.S.; Jian, Y.; Telser, J.; Li, L. Mechanistic studies of the spore photoproduct lyase via a single cysteine mutation (2012), Biochemistry, 51, 7173-7188.
[Yang 2013] Yang, L.; Nelson, R.S.; Benjdia, A.; Lin, G.; Telser, J.; Stoll, S.; Schlichting, I.; Li, L. A radical transfer pathway in spore photoproduct lyase (2013), Biochemistry, 52, 3041-3050.
[Li 2012] Li, L. Mechanistic studies of the radical SAM enzyme spore photoproduct lyase (SPL) (2012), Biochim. Biophys. Acta, 1824, 1264-1277.
[Yang 2017a] Yang, L.; Jian, Y.; Setlow, P.; Li, L. Spore photoproduct within DNA is a surprisingly poor substrate for its designated repair enzyme-The spore photoproduct lyase (2017), DNA Repair, 53, 31-42 .
[Ghose 2014] Ghose, S.; Hilmer, J.K.; Bothner, B.; Broderick, J.B. Solution phase dynamics of the DNA repair enzyme spore photoproduct lyase as probed by H/D exchange (2014), FEBS Lett., 588, 3023-3029 .
[Yang 2017b] Yang, L.; Li, L. Insights into the activity change of spore photoproduct lyase induced by mutations at a peripheral glycine residue (2017), Front. Chem., 5, 14 .
[BRENDA reference 748201] BRENDA reference 748201 
[Silver 2014] Silver, S.C.; Gardenghi, D.J.; Naik, S.G.; Shepard, E.M.; Huynh, B.H.; Szilagyi, R.K.; Broderick, J.B. Combined Moessbauer spectroscopic, multi-edge X-ray absorption spectroscopic, and density functional theoretical study of the radical SAM enzyme spore photoproduct lyase (2014), J. Biol. Inorg. Chem., 19, 465-483 .
[Yang 2017c] Yang, L.; Adhikari, J.; Gross, M.L.; Li, L. Kinetic isotope effects and hydrogen/deuterium exchange reveal large conformational changes during the catalysis of the Clostridium acetobutylicum spore photoproduct lyase (2017), Photochem. Photobiol., 93, 331-342 .
[Berteau 2017] Berteau, O.; Benjdia, A. DNA repair by the radical SAM enzyme spore photoproduct lyase from biochemistry to structural investigations (2017), Photochem. Photobiol., 93, 67-77 .